EC 1.2.1.26, 2,5-dioxovalerate dehydrogenase (SABIO-RK enzyme)
Other names: 2,5-dioxopentanoate:NADP+ 5-oxidoreductase; 2-oxoglutarate semialdehyde dehydrogenase; alpha-ketoglutaric semialdehyde dehydrogenase
Class: Oxidoreductases > Acting on the aldehyde or oxo group of donors > With NAD(+) or NADP(+) as acceptor

Reactions measured:
- H2O + NADP+ + 2,5-Dioxopentanoate <-> H+ + NADPH + 2-Oxoglutarate
- NAD+ + H2O + 2,5-Dioxopentanoate <-> NADH + H+ + 2-Oxoglutarate
- H2O + NADP+ + Succinate semialdehyde <-> H+ + NADPH + Succinate
- NAD+ + H2O + Succinate semialdehyde <-> NADH + H+ + Succinate
- H2O + NADP+ + Propanal <-> H+ + NADPH + Propanoate
- NAD+ + H2O + Propanal <-> NADH + H+ + Propanoate
- H2O + NADP+ + Glutaral <-> H+ + NADPH + 5-Oxopentanoate
- NAD+ + H2O + Glutaral <-> NADH + H+ + 5-Oxopentanoate
- H2O + NADP+ + Acetaldehyde <-> H+ + NADPH + Acetate